MNXR192560: 1-acylglycerophosphocholine O-acyltransferase

Reaction: a 1-acyl-2-lyso-sn-glycero-3-phosphocholine (MNXM1108003) + (12R)-hydroxy-(9Z)-octadecenoyl-CoA (MNXM147608) = a 1-acyl-2-[(R)-12-hydroxyoleoyl]-sn-glycero-3-phosphocholine (MNXM3778) + CoA (MNXM727276)
Not balanced or not checked.
Compounds:
- a 1-acyl-2-lyso-sn-glycero-3-phosphocholine (MNXM1108003; metacycM:1-Acyl-sn-glycero-3-phosphocholines), C9H19NO7P*, charge 0, SMILES [*]C(=O)OC[C@@H](O)COP(=O)([O-])OCC[N+](C)(C)C
- (12R)-hydroxy-(9Z)-octadecenoyl-CoA (MNXM147608; chebi:139559), C39H64N7O18P3S, charge -4, SMILES CCCCCC[C@@H](O)C/C=C\CCCCCCCC(=O)SCCNC(=O)CCNC(=O)[C@H](O)C(C)(C)COP(=O)([O-])OP(=O)([O-])OC[C@H]1O[C@@H](N2C=NC3=C2N=CN=C3N)[C@H](O)[C@@H]1OP(=O)([O-])[O-]
- a 1-acyl-2-[(R)-12-hydroxyoleoyl]-sn-glycero-3-phosphocholine (MNXM3778; chebi:86048), C27H51NO9P*, charge 0, SMILES [*]C(=O)OC[C@H](COP(=O)([O-])OCC[N+](C)(C)C)OC(=O)CCCCCCC/C=C\C[C@H](O)CCCCCC
- CoA (MNXM727276; chebi:57287), C21H32N7O16P3S, charge -4, SMILES CC(C)(COP(=O)([O-])OP(=O)([O-])OC[C@H]1O[C@@H](N2C=NC3=C2N=CN=C3N)[C@H](O)[C@@H]1OP(=O)([O-])[O-])[C@@H](O)C(=O)NCCC(=O)NCCS
EC numbers: 2.3.1.23 (1-acylglycerophosphocholine O-acyltransferase)

The same reaction in each source database:
- MetaCyc RXN-19425: ricinoleoyl-CoA + a 1-acyl-2-lyso-sn-glycero-3-phosphocholine <=> a 1-acyl-2-ricinoleoyl-sn-glycero-3-phosphocholine + coenzyme A
